Measured equilibrium constants and enthalpies of enzyme-catalysed reactions
acetyl phosphate(aq) + imidazole(aq) = N-acetylimidazole(aq) + orthophosphate(aq)
  Stadtman E.R.; in "The Mechanism of Enzyme Action"; W.D. McElroy and B. Glass eds.; The Johns Hopkins Press Baltimore Maryland (1954) pp. 581-598. Method: spectrophotometry.
  - K' 0.006, T 299.15 K, pH 6.15, rating B
  - K' 0.0073, T 299.15 K, pH 6.45, rating B
  - K' 0.011, T 299.15 K, pH 6.95, rating B
  - K' 0.0092, T 299.15 K, pH 7.3, rating B
  - K' 0.0099, T 299.15 K, pH 7.2, rating B

Thermodynamics of the reactions of imidazole N-acetyltransferase and phosphate acetyltransferase (EC 2.3.1.2&2.3.1.8), NIST TECRDB.